# Teniposide (USP/INN)
KEGG drug D02698
Also called: Vumon (TN)

[Properties]
* Formula: C32H32O13S
* Exact mass: 656.1564
* Mol weight: 656.65

[Efficacy]
* Antineoplastic, Topoisomerase II inhibitor

[Diseases]
* Acute lymphoblastic leukemia

[Targets]
* TOP2

[Class]
* Antineoplastic
* DG01529  Topoisomerase inhibitor
* DG01527  Topoisomerase II inhibitor

[Classification]
* Anatomical Therapeutic Chemical (ATC) classification > L ANTINEOPLASTIC AND IMMUNOMODULATING AGENTS > L01 ANTINEOPLASTIC AGENTS > L01C PLANT ALKALOIDS AND OTHER NATURAL PRODUCTS > L01CB Podophyllotoxin derivatives > L01CB02 Teniposide
* USP drug classification > Antineoplastics > Molecular Target Inhibitors > Topoisomerase Inhibitors > Teniposide
* Drug groups > Antineoplastic > DG01529  Topoisomerase inhibitor > DG01527  Topoisomerase II inhibitor
* Target-based classification of drugs > Enzymes > Isomerases (EC5) > DNA topoisomerase > TOP2

[Comment]
* Podophyllotoxin derivative
* Same as: C11153
* ATC code: L01CB02

[Cross-references]
* CAS: 29767-20-2
* PubChem: 17396865
* PDB-CCD: 9TP[PDBj]
* LigandBox: D02698
* NIKKAJI: J4.519E
